bazedoxifene
organism not stated, Comparative Toxicogenomics Database, MeSH C447119

Interactions in context:
- CYP2C9 protein results in increased glutathionylation of bazedoxifene (PMID 22429462)
- CYP2E1 protein results in increased glutathionylation of bazedoxifene (PMID 22429462)
